OptFlux repository model iOD907: Arachidonic acid metabolism
Organism: Kluyveromyces lactis NRRL Y-1140
4 reactions and 1 gene.

reaction | equation | compartment | EC | gene rule | PMID
R07111 C3 (5,6-EET+H2O<=>5,6-DHET) | C00001 H2O + C14768 5,6-EET <-> C14772 5,6-DHET | cytoplasmic | 3.3.2.10 | YN93_KLULA_KLLA0A10395g | -
R07109 C3 (11,12-EET+H2O<=>11,12-DHET) | C14770 11,12-EET + C00001 H2O <-> C14774 11,12-DHET | cytoplasmic | 3.3.2.10 | YN93_KLULA_KLLA0A10395g | -
R07108 C3 (14,15-EET+H2O<=>14,15-DHET) | C00001 H2O + C14771 14,15-EET <-> C14775 14,15-DHET | cytoplasmic | 3.3.2.10 | YN93_KLULA_KLLA0A10395g | -
R07110 C3 (8,9-EET+H2O<=>8,9-DHET) | C00001 H2O + C14769 8,9-EET <-> C14773 8,9-DHET | cytoplasmic | 3.3.2.10 | YN93_KLULA_KLLA0A10395g | -